Drug: Ribitol (USAN)
KEGG drug D12847

[Properties]
  Formula: C5H12O5
  Exact mass: 152.0685
  Mol weight: 152.15

[Efficacy]
  alpha-Dystroglycan activator

[Comment]
  Treatment of limb-girdle muscular dystrophy type 2I/R9, FKRP-related (LGMD2I/R9)
  Same as: C00474

[Cross-references]
  CAS: 488-81-3
  PubChem: 497621260
  PDB-CCD: RB0[PDBj]
